NR5A1: pathway-derived functional interactions
Reactome functional interaction network. Organism: Homo sapiens.

NR5A1 is acted on by [catalysis] PIAS1, PIAS3.
NR5A1 is acted on by [expression control, same complex, shared input] WT1.
NR5A1 is acted on by [expression control] BRCA1, CREB1, CTCFL, E2F6, EP300, FLI1, GATA2, HEY1, MAX, NFYA, NFYB, TBP, USF1, USF2, YY1, ZBTB7A.
NR5A1 is functionally linked, without direction, to [same complex, same reaction, shared input] SOX9, SRY.
NR5A1 is functionally linked, without direction, to [same complex, shared input] GATA4, MED1, NCOR1, NCOR2, ZFPM2.
NR5A1 is functionally linked, without direction, to [same reaction] DMRT1, EPAS1, FGF9, FOXP1, NANOG, POU5F1, PRDM14, SALL4, SMAD2, SMAD4, SOX2, ZSCAN10.
NR5A1 is functionally linked, without direction, to [shared input] SUMO1, SUMO2, UBE2I.